MNXR140629: reaction in the MetaNetX namespace

Reaction: 1,6,8-trihydroxy-1H,3H-cyclohepta[c]furan-5-one (MNXM164022) + O2 (MNXM735438) + NADPH (MNXM738702) = stipitalide (MNXM165165) + NADP(+) (MNXM5) + 2 H2O (WATER)
Mass and charge balanced.
Compounds:
- 1,6,8-trihydroxy-1H,3H-cyclohepta[c]furan-5-one (MNXM164022; metacycM:CPD-18152), C9H8O5, charge 0, SMILES O=C1C=C2COC(O)C2=C(O)C=C1O
- O2 (MNXM735438; chebi:15379), O2, charge 0, SMILES O=O
- NADPH (MNXM738702; chebi:57783), C21H26N7O17P3, charge -4, SMILES NC(=O)C1=CN([C@@H]2O[C@H](COP(=O)([O-])OP(=O)([O-])OC[C@H]3O[C@@H](N4C=NC5=C4N=CN=C5N)[C@H](OP(=O)([O-])[O-])[C@@H]3O)[C@@H](O)[C@H]2O)C=CC1
- stipitalide (MNXM165165; metacycM:CPD-18151), C9H5O5, charge -1, SMILES O=C1C=C([O-])C2=C(C=C1O)COC2=O
- NADP(+) (MNXM5; chebi:58349), C21H25N7O17P3, charge -3, SMILES NC(=O)C1=CC=C[N+]([C@@H]2O[C@H](COP(=O)([O-])OP(=O)([O-])OC[C@H]3O[C@@H](N4C=NC5=C4N=CN=C5N)[C@H](OP(=O)([O-])[O-])[C@@H]3O)[C@@H](O)[C@H]2O)=C1
- H2O (WATER; mnx:WATER), H2O, charge 0, SMILES [H]O[H]
EC numbers: 1.14.13

The same reaction in each source database:
- MetaCyc RXN-16829: 1,6,8-trihydroxy-1H,3H-cyclohepta[c]furan-5-one + dioxygen + NADPH => stipitalide + NADP+ + 2 H2O
- ModelSEED rxn48313: NADPH + O2 + 1,6,8-trihydroxy-1H,3H-cyclohepta[c]furan-5-one = 2 H2O + NADP + stipitalide
